# ICD-11 International Classification of Diseases (part 11 of 21)
KEGG BRITE hierarchy br08411

16 Diseases of the genitourinary system:
      GB71.2 Calculus of bowel segments for urinary diversion
      GB71.Z Calculus of lower urinary tract, unspecified
    GB7Z Urolithiasis, unspecified
  Cystic or dysplastic kidney disease
    GB80 Nonfamilial nongenetic cystic kidney disease
      GB80.0 Simple renal cyst
      GB80.1 Complex renal cyst
      GB80.2 Subscapular or perirenal urinoma
      GB80.Y Other specified nonfamilial nongenetic cystic kidney disease
      GB80.Z Nonfamilial nongenetic cystic kidney disease, unspecified
    GB81 Autosomal dominant polycystic kidney disease
    GB82 Autosomal dominant tubulointerstitial disease
    GB83 Nephronophthisis
    GB8Y Other specified cystic or dysplastic kidney disease
    GB8Z Cystic or dysplastic kidney disease, unspecified
  GB90 Certain specified disorders of kidney or ureter
    GB90.0 Nephroptosis
    GB90.1 Hydroureter
    GB90.2 Ureteral kinking or deviation without obstruction
    GB90.3 Ischaemia or infarction of kidney
    GB90.4 Renal tubular function disorders
      GB90.40 Hypotonia-cystinuria type 1
      GB90.41 Pseudohypoaldosteronism type 1
      GB90.42 Fanconi syndrome
      GB90.43 Bartter syndrome
      GB90.44 Renal tubular acidosis
      GB90.45 Renal glycosuria
      GB90.46 Tubular disorders of sodium or potassium transport
      GB90.47 Aminoaciduria
      GB90.48 Disorders of calcium or phosphate excretion
      GB90.49 Renal hypocalciuria
      GB90.4A Nephrogenic diabetes insipidus
      GB90.4Y Other specified renal tubular function disorders
      GB90.4Z Renal tubular function disorders, unspecified
    GB90.Y Other specified disorders of kidney or ureter
  Certain specified diseases of urinary system
    GC00 Cystitis
      GC00.0 Trigonitis
      GC00.1 Infectious cystitis
      GC00.2 Contracted urinary bladder
      GC00.3 Interstitial cystitis
      GC00.Y Other specified cystitis
      GC00.Z Cystitis, unspecified
    GC01 Other disorders of bladder
      GC01.0 Bladder neck obstruction
      GC01.1 Vesical fistula, not elsewhere classified
      GC01.2 Diverticulum of bladder
      GC01.3 Rupture of bladder, nontraumatic
      GC01.4 Neuromuscular dysfunction of bladder, not elsewhere classified
      GC01.Y Other specified disorders of bladder
      GC01.Z Disorder of bladder, unspecified
    GC02 Urethritis and urethral syndrome
      GC02.0 Urethral abscess
      GC02.1 Nonspecific urethritis
      GC02.Y Other specified urethritis and urethral syndrome
      GC02.Z Urethritis and urethral syndrome, unspecified
    GC03 Urethral stricture
    GC04 Fistula of the genitourinary tract
      GC04.0 Urethral fistula
      GC04.1 Fistulae involving female genital tract
        GC04.10 Vesicovaginal fistula
        GC04.11 Fistula of small intestine to vagina
        GC04.12 Fistula of large intestine to vagina
        GC04.13 Female genital tract-skin fistulae
        GC04.14 Urethrovaginal fistula
        GC04.15 Combined urethrovesicovaginal fistula
        GC04.16 Rectovaginal fistula
        GC04.17 Vesicouterine fistula with severe scar or extensive tissue loss
        GC04.18 Other combined urinary fistula with severe scar or extensive tissue loss
        GC04.19 Combined urinary and rectal fistula including cloaca with severe scar or extensive tissue loss
        GC04.1A Vaginal stenosis or gynatresia related to obstetric fistula
        GC04.1Y Other specified fistulae involving female genital tract
        GC04.1Z Fistulae involving female genital tract, unspecified
      GC04.2 Ureteral fistula
      GC04.Y Other specified fistula of the genitourinary tract
      GC04.Z Fistula of the genitourinary tract, unspecified
    GC05 Prolapsed urethral mucosa
    GC06 Urethral diverticulum
    GC07 Urethral caruncle
    GC08 Urinary tract infection, site not specified
      GC08.0 Urinary tract infection, site not specified, due to Escherichia coli
      GC08.1 Urinary tract infection, site not specified, due to Klebsiella pneumoniae
      GC08.2 Urinary tract infection, site not specified, due to Proteus
      GC08.Y Urinary tract infection, site not specified due to other agent
      GC08.Z Urinary tract infection, site and agent not specified
    GC0Y Other diseases of urinary system
  GC2Z Diseases of the urinary system, unspecified
Other conditions of the genitourinary system
  Female pelvic floor dysfunction
    GC40 Pelvic organ prolapse
      GC40.0 Prolapse of anterior vaginal wall
        GC40.00 Incomplete anterior vaginal wall prolapse
        GC40.01 Complete anterior vaginal wall prolapse
        GC40.0Z Prolapse of anterior vaginal wall, unspecified
      GC40.1 Prolapse of posterior vaginal wall
        GC40.10 Incomplete posterior vaginal wall prolapse
        GC40.11 Complete posterior vaginal wall prolapse
        GC40.1Z Prolapse of posterior vaginal wall, unspecified
      GC40.2 Prolapse of the vaginal apex
        GC40.20 Incomplete apical vaginal wall prolapse
        GC40.21 Complete apical vaginal wall prolapse
        GC40.2Z Prolapse of the vaginal apex, unspecified
      GC40.3 Uterovaginal prolapse
        GC40.30 Incomplete uterovaginal prolapse
        GC40.31 Incomplete uterine prolapse with anterior vaginal wall prolapse
        GC40.32 Incomplete uterine prolapse with posterior vaginal wall prolapse
        GC40.33 Incomplete uterine prolapse with anterior and posterior vaginal wall prolapse
        GC40.34 Complete uterovaginal prolapse
        GC40.35 Complete uterine prolapse with anterior vaginal wall prolapse
        GC40.36 Complete uterine prolapse with posterior vaginal wall prolapse
        GC40.37 Complete uterine prolapse with anterior and posterior vaginal wall prolapse
        GC40.3Z Uterovaginal prolapse, unspecified
      GC40.4 Pelvic floor muscle disruption
        GC40.40 Levator avulsion from symphysis pubis
        GC40.4Y Other specified pelvic floor muscle disruption
        GC40.4Z Pelvic floor muscle disruption, unspecified
      GC40.5 Urinary incontinence associated with pelvic organ prolapse
        GC40.50 Stress incontinence associated with pelvic organ prolapse
        GC40.51 Urge incontinence associated with pelvic organ prolapse
        GC40.52 Mixed urinary incontinence associated with pelvic organ prolapse
        GC40.53 Overflow incontinence associated with pelvic organ prolapse
        GC40.54 Urinary incontinence, not otherwise specified with pelvic organ prolapse
      GC40.6 Functional bladder disorders associated with pelvic organ prolapse
        GC40.60 Overactive bladder associated with pelvic organ prolapse
        GC40.6Y Other specified functional bladder disorders associated with pelvic organ prolapse
        GC40.6Z Functional bladder disorders associated with pelvic organ prolapse, unspecified
      GC40.Z Pelvic organ prolapse, unspecified
    GC41 Anorectal dysfunction associated with pelvic organ prolapse
    GC42 Sexual dysfunction associated with pelvic organ prolapse
      GC42.0 Diminished sensation due to vaginal or introital laxity
      GC42.1 Obstructed intercourse
    GC4Z Female pelvic floor dysfunction, unspecified
  GC50 Functional bladder disorders, not otherwise specified
    GC50.0 Overactive bladder
    GC50.1 Absent or diminished bladder sensation
      GC50.10 Absent or diminished bladder sensation associated with pelvic organ prolapse
      GC50.1Y Other specified absent or diminished bladder sensation
      GC50.1Z Absent or diminished bladder sensation, unspecified
    GC50.Y Other specified functional bladder disorders, not otherwise specified
    GC50.Z Functional bladder disorders, not otherwise specified, unspecified
  GC51 Female Genital Mutilation
    GC51.0 Female Genital Mutilation Type 1
      GC51.00 Female Genital Mutilation Type 1a
      GC51.01 Female Genital Mutilation Type 1b
      GC51.0Z Female Genital Mutilation Type 1, unspecified
    GC51.1 Female Genital Mutilation Type 2
      GC51.10 Female Genital Mutilation Type 2a
      GC51.11 Female Genital Mutilation Type 2b
      GC51.12 Female Genital Mutilation Type 2c
      GC51.1Z Female Genital Mutilation Type 2, unspecified
    GC51.2 Female Genital Mutilation Type 3
      GC51.20 Female Genital Mutilation Type 3a
      GC51.21 Female Genital Mutilation Type 3b
      GC51.2Z Female Genital Mutilation Type 3, unspecified
    GC51.3 Female Genital Mutilation Type 4
    GC51.Z Female Genital Mutilation, unspecified
Postprocedural disorders of genitourinary system
  GC70 Postoperative adhesions of vagina
  GC71 Prolapse of vaginal vault after hysterectomy
  GC72 Postprocedural urethral stricture
  GC73 Postprocedural pelvic peritoneal adhesions
  GC74 Malfunction or complication of external stoma of urinary tract
  GC75 Malfunction of the afferent segment of a continent urinary pouch
  GC76 Malfunction of the efferent segment of a continent urinary pouch
  GC77 Postprocedural nonmenstrual uterine bleeding
  GC78 Postprocedural acute female pelvic inflammatory disease
  GC79 Disorders of breast reduction
  GC7A Disorders of breast augmentation
  GC7B Postinterventional ischemia or infarction of kidney
  GC7C Caesarean scar defect of uterus
GC8Y Other specified diseases of the genitourinary system
GC8Z Diseases of the genitourinary system, unspecified

17 Conditions related to sexual health:
Sexual dysfunctions
  HA00 Hypoactive sexual desire dysfunction
    HA00.0 Hypoactive sexual desire dysfunction, lifelong, generalised
    HA00.1 Hypoactive sexual desire dysfunction, lifelong, situational
    HA00.2 Hypoactive sexual desire dysfunction, acquired, generalised
    HA00.3 Hypoactive sexual desire dysfunction, acquired, situational
    HA00.Z Hypoactive sexual desire dysfunction, unspecified
  HA01 Sexual arousal dysfunctions
    HA01.0 Female sexual arousal dysfunction
      HA01.00 Female sexual arousal dysfunction, lifelong, generalised
      HA01.01 Female sexual arousal dysfunction, lifelong, situational
      HA01.02 Female sexual arousal dysfunction, acquired, generalised
      HA01.03 Female sexual arousal dysfunction, acquired, situational
      HA01.0Z Female sexual arousal dysfunction, unspecified
    HA01.1 Male erectile dysfunction
      HA01.10 Male erectile dysfunction, lifelong, generalised
      HA01.11 Male erectile dysfunction, lifelong, situational
      HA01.12 Male erectile dysfunction, acquired, generalised
      HA01.13 Male erectile dysfunction, acquired, situational
      HA01.1Z Male erectile dysfunction, unspecified
    HA01.Y Other specified sexual arousal dysfunctions
    HA01.Z Sexual arousal dysfunctions, unspecified
  HA02 Orgasmic dysfunctions
    HA02.0 Anorgasmia
      HA02.00 Anorgasmia, lifelong, generalised
      HA02.01 Anorgasmia, lifelong, situational
      HA02.02 Anorgasmia, acquired, generalised
      HA02.03 Anorgasmia, acquired, situational
      HA02.0Z Anorgasmia, unspecified
    HA02.Y Other specified orgasmic dysfunctions
    HA02.Z Orgasmic dysfunctions, unspecified
  HA03 Ejaculatory dysfunctions
    HA03.0 Male early ejaculation
      HA03.00 Male early ejaculation, lifelong, generalised
      HA03.01 Male early ejaculation, lifelong, situational
      HA03.02 Male early ejaculation, acquired, generalised
      HA03.03 Male early ejaculation, acquired, situational
      HA03.0Z Male early ejaculation, unspecified
    HA03.1 Male delayed ejaculation
      HA03.10 Male delayed ejaculation, lifelong, generalised
      HA03.11 Male delayed ejaculation, lifelong, situational
      HA03.12 Male delayed ejaculation, acquired, generalised
      HA03.13 Male delayed ejaculation, acquired, situational
      HA03.1Z Male delayed ejaculation, unspecified
    HA03.Y Other specified ejaculatory dysfunctions
    HA03.Z Ejaculatory dysfunctions, unspecified
  HA0Y Other specified sexual dysfunctions
  HA0Z Sexual dysfunctions, unspecified
Sexual pain disorders
  HA20 Sexual pain-penetration disorder
    HA20.0 Sexual pain-penetration disorder, lifelong, generalised
    HA20.1 Sexual pain-penetration disorder, lifelong, situational
    HA20.2 Sexual pain-penetration disorder, acquired, generalised
    HA20.3 Sexual pain-penetration disorder, acquired, situational
    HA20.Z Sexual pain-penetration disorder, unspecified
  HA2Y Other specified sexual pain disorders
  HA2Z Sexual pain disorders, unspecified
HA40 Aetiological considerations in sexual dysfunctions and sexual pain disorders
  HA40.0 Aetiological considerations associated with a medical condition, injury, or the effects of surgery or radiation treatment
  HA40.1 Aetiological considerations associated with psychological or behavioural factors, including mental disorders
  HA40.2 Aetiological considerations associated with use of psychoactive substance or medication
  HA40.3 Aetiological considerations associated with lack of knowledge or experience
  HA40.4 Aetiological considerations associated with relationship factors
  HA40.5 Aetiological considerations associated with cultural factors
  HA40.Y Other specified aetiological considerations in sexual dysfunctions and sexual pain disorders
Gender incongruence
  HA60 Gender incongruence of adolescence or adulthood
  HA61 Gender incongruence of childhood
  HA6Z Gender incongruence, unspecified
HA8Y Other specified conditions related to sexual health
HA8Z Conditions related to sexual health, unspecified

18 Pregnancy, childbirth or the puerperium:
Abortive outcome of pregnancy
  JA00 Abortion
    JA00.0 Spontaneous abortion
      JA00.00 Spontaneous abortion, incomplete, complicated by genital tract or pelvic infection
      JA00.01 Spontaneous abortion, incomplete, complicated by delayed or excessive haemorrhage
      JA00.02 Spontaneous abortion, incomplete, complicated by embolism
      JA00.03 Spontaneous abortion, incomplete, with other or unspecified complications
      JA00.04 Spontaneous abortion, incomplete, without complication
      JA00.05 Spontaneous abortion, complete or unspecified, complicated by genital tract or pelvic infection
      JA00.06 Spontaneous abortion, complete or unspecified, complicated by delayed or excessive haemorrhage
      JA00.07 Spontaneous abortion, complete or unspecified, complicated by embolism
      JA00.08 Spontaneous abortion, complete or unspecified, with other or unspecified complications
      JA00.09 Spontaneous abortion, complete or unspecified, without complication
    JA00.1 Induced abortion
      JA00.10 Induced abortion, incomplete, complicated by genital tract or pelvic infection
      JA00.11 Induced abortion, incomplete, complicated by delayed or excessive haemorrhage
      JA00.12 Induced abortion, incomplete, complicated by embolism
      JA00.13 Induced abortion, incomplete, with other or unspecified complications
      JA00.14 Induced abortion, incomplete, without complication
      JA00.15 Induced abortion, complete or unspecified, complicated by genital tract or pelvic infection
      JA00.16 Induced abortion, complete or unspecified, complicated by delayed or excessive haemorrhage
      JA00.17 Induced abortion, complete or unspecified, complicated by embolism
      JA00.18 Induced abortion, complete or unspecified, with other or unspecified complication
      JA00.19 Induced abortion, complete or unspecified, without complication
    JA00.2 Unspecified abortion
      JA00.20 Unspecified abortion, incomplete, complicated by genital tract or pelvic infection
      JA00.21 Unspecified abortion, incomplete, complicated by delayed or excessive haemorrhage
      JA00.22 Unspecified abortion, incomplete, complicated by embolism
      JA00.23 Unspecified abortion, incomplete, with other or unspecified complications
      JA00.24 Unspecified abortion, incomplete, without complication
      JA00.25 Unspecified abortion, complete or unspecified, complicated by genital tract or pelvic infection
      JA00.26 Unspecified abortion, complete or unspecified, complicated by delayed or excessive haemorrhage
      JA00.27 Unspecified abortion, complete or unspecified, complicated by embolism
      JA00.28 Unspecified abortion, complete or unspecified, with other or unspecified complications
      JA00.29 Unspecified abortion, complete or unspecified, without complication
    JA00.3 Failed attempted abortion
      JA00.30 Failed medical abortion, complicated by genital tract or pelvic infection
      JA00.31 Failed medical abortion, complicated by delayed or excessive haemorrhage
      JA00.32 Failed medical abortion, complicated by embolism
      JA00.33 Failed medical abortion, with other or unspecified complications
      JA00.34 Failed medical abortion, without complication
      JA00.35 Other or unspecified failed attempted abortion, complicated by genital tract or pelvic infection
      JA00.36 Other or unspecified failed attempted abortion, complicated by delayed or excessive haemorrhage
      JA00.37 Other or unspecified failed attempted abortion, complicated by embolism
      JA00.38 Other or unspecified failed attempted abortion, with other or unspecified complications
      JA00.39 Other or unspecified failed attempted abortion, without complication
  JA01 Ectopic pregnancy
    JA01.0 Abdominal pregnancy
    JA01.1 Tubal pregnancy
    JA01.2 Ovarian pregnancy
    JA01.Y Other specified ectopic pregnancy
    JA01.Z Ectopic pregnancy, unspecified
  JA02 Molar pregnancy
    JA02.0 Complete hydatidiform mole
    JA02.1 Incomplete or partial hydatidiform mole
    JA02.Y Other specified molar pregnancy
    JA02.Z Molar pregnancy, unspecified
  JA03 Missed abortion
  JA04 Blighted ovum or nonhydatidiform mole
  JA05 Complications following abortion, ectopic or molar pregnancy
    JA05.0 Genital tract or pelvic infection following abortion, ectopic or molar pregnancy
    JA05.1 Delayed or excessive haemorrhage following abortion, ectopic or molar pregnancy
    JA05.2 Embolism following abortion, ectopic or molar pregnancy
    JA05.3 Shock following abortion, ectopic or molar pregnancy
    JA05.4 Renal failure following abortion, ectopic or molar pregnancy
    JA05.5 Metabolic disorders following abortion, ectopic or molar pregnancy
    JA05.6 Damage to pelvic organs and tissues following abortion, ectopic or molar pregnancy
    JA05.7 Other venous complications following abortion, ectopic or molar pregnancy
    JA05.Y Other specified complications following abortion, ectopic or molar pregnancy
    JA05.Z Complications following abortion, ectopic or molar pregnancy, unspecified
  JA0Z Abortive outcome of pregnancy, unspecified
Oedema, proteinuria, or hypertensive disorders in pregnancy, childbirth, or the puerperium
  JA20 Pre-existing hypertension complicating pregnancy, childbirth or the puerperium
    JA20.0 Pre-existing essential hypertension complicating pregnancy, childbirth or the puerperium
    JA20.1 Pre-existing hypertensive heart disease complicating pregnancy, childbirth or the puerperium
    JA20.2 Pre-existing hypertensive renal disease complicating pregnancy, childbirth or the puerperium
    JA20.3 Pre-existing hypertensive heart and renal disease complicating pregnancy, childbirth or the puerperium
    JA20.4 Pre-existing secondary hypertension complicating pregnancy, childbirth or the puerperium
    JA20.Y Other specified pre-existing hypertension complicating pregnancy, childbirth or the puerperium
    JA20.Z Pre-existing hypertension complicating pregnancy, childbirth or the puerperium, unspecified
  JA21 Pre-eclampsia superimposed on chronic hypertension
  JA22 Gestational oedema or proteinuria without hypertension
    JA22.0 Gestational proteinuria without hypertension
    JA22.1 Gestational oedema without hypertension
    JA22.2 Gestational oedema with proteinuria without hypertension
  JA23 Gestational hypertension
  JA24 Pre-eclampsia
    JA24.0 Mild to moderate pre-eclampsia
    JA24.1 Severe pre-eclampsia
    JA24.2 HELLP syndrome
    JA24.Z Pre-eclampsia, unspecified
  JA25 Eclampsia
    JA25.0 Eclampsia in pregnancy
    JA25.1 Eclampsia in labour
    JA25.2 Eclampsia in the puerperium
    JA25.3 Eclampsia, time period unspecified
  JA2Z Oedema, proteinuria, or hypertensive disorders in pregnancy, childbirth, or the puerperium, unspecified
Obstetric haemorrhage
  JA40 Haemorrhage in early pregnancy
    JA40.0 Threatened abortion
    JA40.Y Other specified haemorrhage in early pregnancy
    JA40.Z Haemorrhage in early pregnancy, unspecified
  JA41 Antepartum haemorrhage
    JA41.0 Antepartum haemorrhage with coagulation defect
    JA41.Y Other specified antepartum haemorrhage
    JA41.Z Antepartum haemorrhage, unspecified
  JA42 Intrapartum haemorrhage
    JA42.0 Intrapartum haemorrhage with coagulation defect
    JA42.1 Intrapartum haemorrhage resulting from obstructed labour with uterine rupture
    JA42.2 Intrapartum haemorrhage resulting from obstructed labour without mention of uterine rupture
    JA42.Y Other specified intrapartum haemorrhage
    JA42.Z Intrapartum haemorrhage, unspecified
  JA43 Postpartum haemorrhage
    JA43.0 Third-stage haemorrhage
    JA43.1 Other immediate postpartum haemorrhage
    JA43.2 Delayed or secondary postpartum haemorrhage
    JA43.3 Postpartum coagulation defects
    JA43.4 Postpartum haemorrhage following obstructed labour with uterine rupture
    JA43.5 Postpartum haemorrhage following obstructed labour without mention of uterine rupture
    JA43.Y Other specified postpartum haemorrhage
    JA43.Z Postpartum haemorrhage, unspecified
  JA4Z Obstetric haemorrhage, unspecified
Certain specified maternal disorders predominantly related to pregnancy
  JA60 Excessive vomiting in pregnancy
    JA60.0 Mild hyperemesis gravidarum
    JA60.1 Hyperemesis gravidarum with metabolic disturbance
    JA60.2 Late vomiting of pregnancy
    JA60.Y Other specified excessive vomiting in pregnancy
    JA60.Z Excessive vomiting in pregnancy, unspecified
  JA61 Venous complications in pregnancy
    JA61.0 Varicose veins of lower extremity in pregnancy
    JA61.1 Genital varices in pregnancy
    JA61.2 Superficial thrombophlebitis in pregnancy
    JA61.3 Deep phlebothrombosis in pregnancy
    JA61.4 Haemorrhoids in pregnancy
    JA61.5 Cerebral venous thrombosis in pregnancy
    JA61.Y Other specified venous complications in pregnancy
    JA61.Z Venous complications in pregnancy, unspecified
  JA62 Infections of genitourinary tract in pregnancy
    JA62.0 Infections of kidney in pregnancy
    JA62.1 Infections of bladder in pregnancy
    JA62.2 Infections of urethra in pregnancy
    JA62.3 Infections of other parts of urinary tract in pregnancy
    JA62.4 Infections of the genital tract in pregnancy
    JA62.Y Infections of genitourinary tract in pregnancy, other specified site
    JA62.Z Infection of genitourinary tract in pregnancy, site unspecified
  JA63 Diabetes mellitus in pregnancy
    JA63.0 Pre-existing type 1 diabetes mellitus in pregnancy
    JA63.1 Pre-existing type 2 diabetes mellitus in pregnancy
    JA63.2 Diabetes mellitus arising in pregnancy
    JA63.Y Other specified diabetes mellitus in pregnancy
    JA63.Z Diabetes mellitus in pregnancy, unspecified
  JA64 Malnutrition in pregnancy
  JA65 Maternal care for other conditions predominantly related to pregnancy
    JA65.0 Liver disorders in pregnancy, childbirth or the puerperium
    JA65.1 Pregnancy dermatoses
      JA65.10 Gestational pemphigoid
      JA65.11 Pruritus of pregnancy
      JA65.12 Polymorphic eruption of pregnancy
      JA65.1Y Other specified pregnancy dermatoses
      JA65.1Z Pregnancy dermatoses, unspecified
    JA65.2 Excessive weight gain in pregnancy
    JA65.3 Low weight gain in pregnancy
    JA65.4 Pregnancy care of habitual aborter
    JA65.5 Retained intrauterine contraceptive device in pregnancy
    JA65.6 Maternal hypotension syndrome
    JA65.7 Subluxation of symphysis pubis in pregnancy, childbirth or the puerperium
    JA65.Y Maternal care for other specified conditions predominantly related to pregnancy
    JA65.Z Maternal care for unspecified conditions predominantly related to pregnancy
  JA66 Clinical findings on antenatal screening of mother
    JA66.0 Abnormal haematological finding on antenatal screening of mother
    JA66.1 Abnormal biochemical finding on antenatal screening of mother
    JA66.2 Abnormal cytological finding on antenatal screening of mother
    JA66.3 Abnormal ultrasonic finding on antenatal screening of mother
    JA66.4 Abnormal radiological finding on antenatal screening of mother
    JA66.5 Abnormal chromosomal or genetic finding on antenatal screening of mother
    JA66.Y Other specified clinical findings on antenatal screening of mother
    JA66.Z Clinical findings on antenatal screening of mother, unspecified
  JA67 Complications of anaesthesia during pregnancy
    JA67.0 Pulmonary complications of anaesthesia during pregnancy
    JA67.1 Cardiac complications of anaesthesia during pregnancy
    JA67.2 Central nervous system complications of anaesthesia during pregnancy
    JA67.3 Toxic reaction to local anaesthesia during pregnancy
    JA67.4 Spinal or epidural anaesthesia-induced headache during pregnancy
    JA67.5 Failed or difficult intubation during pregnancy
      JA67.50 Failed intubation during pregnancy
      JA67.51 Difficult intubation during pregnancy
      JA67.5Y Other specified failed or difficult intubation during pregnancy
      JA67.5Z Failed or difficult intubation during pregnancy, unspecified
    JA67.6 Awareness under general anaesthesia during pregnancy
    JA67.Y Other specified complications of anaesthesia during pregnancy
    JA67.Z Complications of anaesthesia during pregnancy, unspecified
  JA6Z Maternal disorders predominantly related to pregnancy, unspecified
Maternal care related to the fetus, amniotic cavity or possible delivery problems
  JA80 Maternal care related to multiple gestation
    JA80.0 Twin pregnancy
    JA80.1 Triplet pregnancy
    JA80.2 Quadruplet pregnancy
    JA80.Y Maternal care related to other specified multiple gestation
    JA80.Z Maternal care related to unspecified multiple gestation
  JA81 Maternal care related to complications specific to multiple gestation
    JA81.0 Papyraceous fetus
    JA81.1 Continuing pregnancy after abortion of one fetus or more
    JA81.2 Continuing pregnancy after intrauterine death of one fetus or more
    JA81.3 Loss of pregnancy after abortion or intrauterine death of one fetus or more
    JA81.Y Other specified maternal care related to complications specific to multiple gestation
    JA81.Z Maternal care related to complications specific to multiple gestation, unspecified
  JA82 Maternal care for malpresentation of fetus
    JA82.0 Maternal care for unstable lie
    JA82.1 Maternal care for breech presentation
    JA82.2 Maternal care for transverse or oblique lie
    JA82.3 Maternal care for face, brow or chin presentation
    JA82.4 Maternal care for high head at term
    JA82.5 Maternal care for multiple gestation with malpresentation of one fetus or more
    JA82.6 Maternal care for compound presentation
    JA82.Y Maternal care for other specified malpresentation of fetus
    JA82.Z Maternal care for malpresentation of fetus, unspecified
  JA83 Maternal care for disproportion
    JA83.0 Maternal care for disproportion due to deformity of maternal pelvic bones
    JA83.1 Maternal care for disproportion due to generally contracted pelvis
    JA83.2 Maternal care for disproportion due to inlet contraction of pelvis
    JA83.3 Maternal care for disproportion due to outlet contraction of pelvis
    JA83.4 Maternal care for disproportion of mixed maternal and fetal origin
    JA83.5 Maternal care for disproportion due to unusually large fetus
    JA83.6 Maternal care for disproportion due to hydrocephalic fetus
    JA83.Y Maternal care for other specified disproportion
    JA83.Z Maternal care for disproportion, unspecified
  JA84 Maternal care for abnormality of pelvic organs
    JA84.0 Maternal care for congenital malformation of uterus
    JA84.1 Maternal care for tumour of corpus uteri
    JA84.2 Maternal care due to uterine scar from previous surgery
    JA84.3 Maternal care for cervical incompetence
    JA84.4 Maternal care for abnormality of vagina
    JA84.5 Maternal care for abnormality of vulva or perineum
    JA84.Y Maternal care for other specified abnormality of pelvic organs
    JA84.Z Maternal care for abnormality of pelvic organs, unspecified
  JA85 Maternal care for fetal abnormality or damage
    JA85.0 Maternal care for central nervous system malformation in fetus
    JA85.1 Maternal care for chromosomal abnormality in fetus
    JA85.2 Maternal care for hereditary disease in fetus
    JA85.3 Maternal care for damage to fetus from viral disease in mother
    JA85.Y Maternal care for other specified fetal abnormality or damage
    JA85.Z Maternal care for fetal abnormality or damage, unspecified
  JA86 Maternal care for other fetal problems
    JA86.0 Maternal care for red cell antibodies
    JA86.1 Maternal care for hydrops fetalis
    JA86.2 Maternal care for signs of fetal hypoxia
    JA86.3 Maternal care for intrauterine death
    JA86.4 Maternal care for fetal growth restriction
    JA86.5 Maternal care for suspected macrosomia
    JA86.6 Maternal care for viable fetus in abdominal pregnancy
    JA86.Y Maternal care for other specified fetal problems
    JA86.Z Maternal care for other fetal problems, unspecified
  JA87 Maternal care related to polyhydramnios
  JA88 Maternal care related to certain specified disorders of amniotic fluid or membranes
    JA88.0 Oligohydramnios
    JA88.1 Infection of amniotic sac or membranes
    JA88.Y Other specified disorders of amniotic fluid and membranes
    JA88.Z Disorders of amniotic fluid and membranes, unspecified
  JA89 Maternal care related to premature rupture of membranes
    JA89.0 Premature rupture of membranes, onset of labour within 24 hours
    JA89.1 Premature rupture of membranes, onset of labour after 24 hours
    JA89.2 Premature rupture of membranes, labour delayed by therapy
    JA89.3 Preterm premature rupture of membranes
    JA89.Y Other specified maternal care related to premature rupture of membranes
    JA89.Z Maternal care related to premature rupture of membranes, unspecified
  JA8A Maternal care related to placental disorders
    JA8A.0 Placental transfusion syndromes
    JA8A.1 Malformation of placenta
    JA8A.2 Morbidly adherent placenta
    JA8A.Y Other specified maternal care related to placental disorders
    JA8A.Z Maternal care related to placental disorders, unspecified
  JA8B Maternal care related to placenta praevia or low lying placenta
    JA8B.0 Placenta praevia specified as without haemorrhage
    JA8B.1 Placenta praevia with haemorrhage
    JA8B.Z Maternal care related to placenta praevia or low lying placenta, unspecified
  JA8C Maternal care related to premature separation of placenta
    JA8C.0 Premature separation of placenta with coagulation defect
    JA8C.Y Other specified maternal care related to premature separation of placenta
    JA8C.Z Maternal care related to premature separation of placenta, unspecified
  JA8D Maternal care related to false labour
    JA8D.0 False labour before 37 completed weeks of gestation
    JA8D.1 False labour at or after 37 completed weeks of gestation
    JA8D.Z Maternal care related to false labour, unspecified
  JA8E Maternal care related to prolonged pregnancy
  JA8Y Maternal care related to other specified fetus, amniotic cavity or possible delivery problems
  JA8Z Maternal care related to unspecified fetus, amniotic cavity or possible delivery problems
Complications of labour or delivery
  JB00 Preterm labour or delivery
    JB00.0 Preterm labour without delivery
    JB00.1 Preterm spontaneous labour with preterm delivery
    JB00.2 Preterm labour with term delivery
    JB00.3 Preterm delivery following iatrogenic induction of labour or caesarean section
    JB00.Y Other specified preterm labour or delivery
    JB00.Z Preterm labour or delivery, unspecified
  JB01 Failed induction of labour
    JB01.0 Failed medical induction of labour
    JB01.1 Failed instrumental induction of labour
    JB01.Z Failed induction of labour, unspecified
  JB02 Abnormalities of forces of labour
    JB02.0 Primary uterine inertia
    JB02.1 Secondary uterine inertia
    JB02.2 Other uterine inertia
    JB02.3 Precipitate labour
    JB02.4 Hypertonic, incoordinate, or prolonged uterine contractions
    JB02.Y Other specified abnormalities of forces of labour
    JB02.Z Abnormalities of forces of labour, unspecified
  JB03 Long labour
    JB03.0 Prolonged first stage of labour
    JB03.1 Prolonged second stage of labour
    JB03.2 Delayed delivery of successive neonates
    JB03.Z Long labour, unspecified
  JB04 Obstructed labour due to malposition or malpresentation of fetus
    JB04.0 Obstructed labour due to incomplete rotation of fetal head
    JB04.1 Obstructed labour due to breech presentation
    JB04.2 Obstructed labour due to face presentation
    JB04.3 Obstructed labour due to brow presentation
    JB04.4 Obstructed labour due to shoulder presentation
    JB04.5 Obstructed labour due to compound presentation
    JB04.Y Obstructed labour due to other malposition and malpresentation of fetus
    JB04.Z Obstructed labour due to malposition or malpresentation of fetus, unspecified
  JB05 Obstructed labour due to maternal pelvic abnormality
    JB05.0 Obstructed labour due to deformed pelvis
    JB05.1 Obstructed labour due to generally contracted pelvis
    JB05.2 Obstructed labour due to pelvic inlet contraction
    JB05.3 Obstructed labour due to pelvic outlet or mid-cavity contraction
    JB05.4 Obstructed labour due to foetopelvic disproportion, unspecified
    JB05.5 Obstructed labour due to abnormality of maternal pelvic organs
    JB05.Y Obstructed labour due to other maternal pelvic abnormalities
    JB05.Z Obstructed labour due to maternal pelvic abnormality, unspecified
  JB06 Obstructed labour due to other causes
    JB06.0 Obstructed labour due to shoulder dystocia
    JB06.1 Obstructed labour due to locked twins
    JB06.2 Obstructed labour due to unusually large fetus
    JB06.3 Obstructed labour due to other abnormalities of fetus
    JB06.Y Obstructed labour due to other specified causes
    JB06.Z Obstructed labour due to unspecified causes
  JB07 Labour or delivery complicated by fetal distress
    JB07.0 Labour or delivery complicated by fetal heart rate anomaly
    JB07.1 Labour or delivery complicated by meconium in amniotic fluid
    JB07.2 Labour or delivery complicated by biochemical evidence of fetal stress
    JB07.Y Other specified labour or delivery complicated by fetal distress
    JB07.Z Labour or delivery complicated by fetal distress, unspecified
  JB08 Labour or delivery complicated by umbilical cord complications
    JB08.0 Labour or delivery complicated by prolapse of cord
    JB08.1 Labour or delivery complicated by cord around neck, with compression
    JB08.2 Labour or delivery complicated by short cord
    JB08.3 Labour or delivery complicated by vasa praevia
    JB08.4 Labour or delivery complicated by vascular lesion of cord
    JB08.5 Labour or delivery complicated by other cord entanglement, with compression
    JB08.Y Labour and delivery complicated by other specified umbilical cord complications
    JB08.Z Labour or delivery complicated by umbilical cord complications, unspecified
  JB09 Perineal laceration during delivery
    JB09.0 First degree perineal laceration during delivery
    JB09.1 Second degree perineal laceration during delivery
    JB09.2 Third degree perineal laceration during delivery
    JB09.3 Fourth degree perineal laceration during delivery
    JB09.Z Perineal laceration during delivery, unspecified
  JB0A Certain specified obstetric trauma
    JB0A.0 Rupture of uterus before onset of labour
    JB0A.1 Rupture of uterus during labour
    JB0A.2 Postpartum inversion of uterus
    JB0A.3 Obstetric laceration of cervix
    JB0A.4 Obstetric high vaginal laceration
    JB0A.5 Obstetric uterine laceration or tear
    JB0A.6 Other obstetric injury to pelvic organs
    JB0A.7 Obstetric damage to pelvic joints or ligaments
    JB0A.8 Obstetric haematoma of pelvis
    JB0A.Y Other specified obstetric trauma
    JB0A.Z Obstetric trauma, unspecified
  JB0B Retained placenta or membranes, without haemorrhage
    JB0B.0 Retained placenta without haemorrhage
    JB0B.1 Retained portions of placenta or membranes, without haemorrhage
  JB0C Complications of anaesthesia during labour or delivery
    JB0C.0 Aspiration pneumonitis due to anaesthesia during labour or delivery
    JB0C.1 Other pulmonary complications of anaesthesia during labour or delivery
    JB0C.2 Cardiac complications of anaesthesia during labour or delivery
    JB0C.3 Central nervous system complications of anaesthesia during labour or delivery
    JB0C.4 Toxic reaction to local anaesthesia during labour or delivery
    JB0C.5 Spinal or epidural anaesthesia-induced headache during labour or delivery
    JB0C.6 Other complications of spinal or epidural anaesthesia during labour or delivery
    JB0C.7 Failed or difficult intubation during labour or delivery
      JB0C.70 Failed intubation during labour or delivery
      JB0C.71 Difficult intubation during labour or delivery
      JB0C.7Y Other specified failed or difficult intubation during labour or delivery
      JB0C.7Z Failed or difficult intubation during labour or delivery, unspecified
    JB0C.8 Awareness under general anaesthesia during labour or delivery
    JB0C.Y Other specified complications of anaesthesia during labour or delivery
    JB0C.Z Complications of anaesthesia during labour or delivery, unspecified
  JB0D Certain specified complications of labour or delivery, not elsewhere classified
    JB0D.0 Maternal distress during labour or delivery
    JB0D.1 Shock during or following labour or delivery
    JB0D.2 Pyrexia during labour, not elsewhere classified
    JB0D.3 Other complications of obstetric surgery or procedures
    JB0D.4 Delayed delivery after artificial rupture of membranes
    JB0D.5 Delayed delivery after spontaneous or unspecified rupture of membranes
    JB0D.6 Vaginal delivery following previous caesarean section
    JB0D.7 Failed application of vacuum extractor or forceps, unspecified
    JB0D.8 Failed trial of labour, unspecified
    JB0D.Y Other specified complications of labour or delivery, not elsewhere classified
  JB0Z Complications of labour or delivery, unspecified
Delivery
  JB20 Single spontaneous delivery
    JB20.0 Single spontaneous vertex delivery
    JB20.1 Single spontaneous breech delivery
    JB20.Y Single spontaneous delivery with other specified presentation
    JB20.Z Single spontaneous delivery, unspecified
  JB21 Single delivery by forceps or vacuum extractor
  JB22 Single delivery by caesarean section
    JB22.0 Delivery by elective caesarean section
    JB22.1 Delivery by emergency caesarean section
    JB22.2 Single delivery by caesarean hysterectomy
    JB22.Z Single delivery by caesarean section, unspecified
  JB23 Other assisted single delivery
    JB23.0 Breech extraction
    JB23.1 Other assisted breech delivery
    JB23.2 Other manipulation-assisted delivery
    JB23.3 Delivery of viable fetus in abdominal pregnancy
    JB23.4 Destructive operation for delivery
    JB23.Z Other assisted single delivery, unspecified
  JB24 Multiple delivery
    JB24.0 Multiple delivery, all spontaneous
    JB24.1 Multiple delivery, all by forceps or vacuum extractor
    JB24.2 Multiple delivery, all by caesarean section
    JB24.3 Multiple delivery by combination of methods with caesarean
    JB24.Y Other specified multiple delivery
    JB24.Z Multiple delivery, unspecified
  JB2Z Delivery, unspecified
Complications predominantly related to the puerperium
  JB40 Infections in the puerperium
    JB40.0 Puerperal sepsis
    JB40.1 Infection of obstetric surgical wound
    JB40.2 Other infection of genital tract following delivery
    JB40.3 Urinary tract infection following delivery
    JB40.4 Pyrexia of unknown origin following delivery
    JB40.Y Other specified infections in the puerperium
    JB40.Z Infections in the puerperium, unspecified
  JB41 Venous complications in the puerperium
    JB41.0 Superficial thrombophlebitis in the puerperium
    JB41.1 Deep phlebothrombosis in the puerperium
    JB41.2 Haemorrhoids in the puerperium
    JB41.3 Cerebral venous thrombosis in the puerperium
    JB41.Y Other specified venous complications in the puerperium
    JB41.Z Venous complications in the puerperium, unspecified
  JB42 Obstetric embolism
    JB42.0 Obstetric air embolism
    JB42.1 Amniotic fluid embolism
    JB42.2 Obstetric blood-clot embolism
    JB42.3 Obstetric pyaemic or septic embolism
    JB42.Y Other specified obstetric embolism
    JB42.Z Obstetric embolism, unspecified
  JB43 Complications of anaesthesia during the puerperium
    JB43.0 Pulmonary complications of anaesthesia during the puerperium
    JB43.1 Cardiac complications of anaesthesia during the puerperium
    JB43.2 Central nervous system complications of anaesthesia during the puerperium
    JB43.3 Spinal or epidural anaesthesia-induced headache during the puerperium
    JB43.4 Other complications of spinal or epidural anaesthesia during the puerperium
    JB43.5 Failed or difficult intubation during the puerperium
      JB43.50 Failed intubation during the puerperium
      JB43.51 Difficult intubation during the puerperium
      JB43.5Y Other specified failed or difficult intubation during the puerperium
      JB43.5Z Failed or difficult intubation during the puerperium, unspecified
    JB43.6 Awareness under general anaesthesia during the puerperium
    JB43.Y Other specified complications of anaesthesia during the puerperium
    JB43.Z Complications of anaesthesia during the puerperium, unspecified
  JB44 Certain specified complications of the puerperium
    JB44.0 Disruption of caesarean section wound
    JB44.1 Disruption of perineal obstetric wound
    JB44.2 Haematoma of obstetric wound
    JB44.3 Cardiomyopathy in the puerperium
    JB44.4 Postpartum acute renal failure
    JB44.5 Postpartum thyroiditis
    JB44.6 Puerperal osteomalacia
    JB44.Y Other specified complications of the puerperium
    JB44.Z Complications of the puerperium, unspecified
  JB45 Infections of breast associated with childbirth
    JB45.0 Abscess of breast associated with childbirth
    JB45.1 Nonpurulent mastitis associated with childbirth
    JB45.Y Other specified infections of breast associated with childbirth
    JB45.Z Infections of breast associated with childbirth, unspecified
  JB46 Certain specified disorders of breast or lactation associated with childbirth
    JB46.0 Retracted nipple associated with childbirth
    JB46.1 Cracked nipple associated with childbirth
    JB46.2 Other or unspecified disorders of breast associated with childbirth
    JB46.3 Agalactia
    JB46.4 Hypogalactia
    JB46.5 Suppressed lactation
    JB46.6 Galactorrhoea
    JB46.7 Other or unspecified disorders of lactation
  JB4Z Complications predominantly related to the puerperium, unspecified
Certain obstetric conditions, not elsewhere classified
  JB60 Obstetric death of unspecified cause
  JB61 Death from any obstetric cause occurring more than 42 days but less than one year after delivery
    JB61.0 Death from direct obstetric cause occurring more than 42 days but less than one year after delivery
    JB61.1 Death from indirect obstetric cause occurring more than 42 days but less than one year after delivery
    JB61.Z Death from obstetric cause occurring more than 42 days but less than one year after delivery, unspecified whether direct or indirect
  JB62 Death from sequelae of obstetric causes
    JB62.0 Death from sequelae of direct obstetric cause
    JB62.1 Death from sequelae of indirect obstetric cause
    JB62.Z Death from sequelae of obstetric causes, unspecified
  JB63 Maternal infectious diseases classifiable elsewhere but complicating pregnancy, childbirth or the puerperium
    JB63.0 Tuberculosis complicating pregnancy, childbirth or the puerperium
      JB63.00 Tuberculous placenta
      JB63.0Y Other specified tuberculosis complicating pregnancy, childbirth or the puerperium
      JB63.0Z Tuberculosis complicating pregnancy, childbirth or the puerperium, unspecified
    JB63.1 Syphilis complicating pregnancy, childbirth or the puerperium
    JB63.2 Gonorrhoea complicating pregnancy, childbirth or the puerperium
    JB63.3 Other infections with a predominantly sexual mode of transmission complicating pregnancy, childbirth or the puerperium
    JB63.4 Viral hepatitis complicating pregnancy, childbirth or the puerperium
    JB63.5 Other viral diseases complicating pregnancy, childbirth or the puerperium
    JB63.6 Protozoal diseases complicating pregnancy, childbirth or the puerperium
      JB63.60 Malaria complicating pregnancy, childbirth, or the puerperium
      JB63.6Y Other specified protozoal diseases complicating pregnancy, childbirth or the puerperium
      JB63.6Z Protozoal diseases complicating pregnancy, childbirth or the puerperium, unspecified
    JB63.7 Human immunodeficiency disease complicating pregnancy, childbirth or the puerperium
    JB63.Y Other specified maternal infectious diseases classifiable elsewhere but complicating pregnancy, childbirth or the puerperium
    JB63.Z Maternal infectious diseases classifiable elsewhere but complicating pregnancy, childbirth or the puerperium, unspecified
  JB64 Certain maternal diseases classifiable elsewhere but complicating pregnancy, childbirth or the puerperium
    JB64.0 Anaemia complicating pregnancy, childbirth or the puerperium
    JB64.1 Other diseases of the blood or blood-forming organs or certain disorders involving the immune mechanism complicating pregnancy, childbirth or the puerperium
    JB64.2 Endocrine, nutritional or metabolic diseases complicating pregnancy, childbirth or the puerperium
    JB64.3 Diseases of the nervous system complicating pregnancy, childbirth or the puerperium
    JB64.4 Diseases of the circulatory system complicating pregnancy, childbirth or the puerperium
    JB64.5 Diseases of the respiratory system complicating pregnancy, childbirth or the puerperium
    JB64.6 Diseases of the digestive system complicating pregnancy, childbirth or the puerperium
    JB64.7 Diseases of the skin complicating pregnancy, childbirth or the puerperium
    JB64.8 Congenital anomaly complicating pregnancy
    JB64.Y Other specified maternal diseases classifiable elsewhere but complicating pregnancy, childbirth or the puerperium
  JB65 Sequelae of complication of pregnancy, childbirth or the puerperium
  JB6Y Other specified obstetric conditions, not elsewhere classified
  JB6Z Unspecified obstetric condition

19 Certain conditions originating in the perinatal period:
Fetus or newborn affected by maternal factors or by complications of pregnancy, labour or delivery
  KA00 Fetus or newborn affected by maternal conditions that may be unrelated to present pregnancy
    KA00.0 Fetus or newborn affected by maternal hypertensive disorders
    KA00.1 Fetus or newborn affected by gestational oedema or proteinuria without hypertension
    KA00.2 Fetus or newborn affected by maternal renal or urinary tract diseases
    KA00.3 Fetus or newborn affected by maternal infectious diseases
    KA00.4 Fetus or newborn affected by periodontal disease in mother
    KA00.5 Fetus or newborn affected by maternal respiratory diseases
    KA00.6 Fetus or newborn affected by maternal nutritional disorders
      KA00.60 Fetus or newborn affected by maternal malnutrition
      KA00.61 Fetus or newborn affected by maternal overweight or obesity
      KA00.6Y Other specified fetus or newborn affected by maternal nutritional disorders
      KA00.6Z Fetus or newborn affected by maternal nutritional disorders, unspecified
    KA00.7 Fetus or newborn affected by abnormal maternal chemistry
    KA00.8 Fetus or newborn affected by maternal injury
    KA00.9 Fetus or newborn affected by maternal chemotherapy
    KA00.A Fetus or newborn affected by surgical procedure on mother
    KA00.B Fetus or newborn affected by maternal anaemia
    KA00.Y Fetus or newborn affected by other specified maternal condition that may be unrelated to present pregnancy
    KA00.Z Fetus or newborn affected by unspecified maternal condition that may be unrelated to present pregnancy
  KA01 Fetus or newborn affected by maternal complications of pregnancy
    KA01.0 Fetus or newborn affected by incompetence of cervix uteri
    KA01.1 Fetus or newborn affected by premature rupture of membranes
    KA01.2 Fetus or newborn affected by oligohydramnios
    KA01.3 Fetus or newborn affected by polyhydramnios
    KA01.4 Fetus or newborn affected by ectopic pregnancy
    KA01.5 Fetus or newborn affected by multiple pregnancy
    KA01.6 Fetus or newborn affected by maternal death
    KA01.7 Fetus or newborn affected by malpresentation before labour
    KA01.8 Fetus or newborn affected by maternal blood loss
    KA01.Y Fetus or newborn affected by other specified maternal complication of pregnancy
    KA01.Z Fetus or newborn affected by unspecified maternal complication of pregnancy
  KA02 Fetus or newborn affected by complications of placenta
    KA02.0 Fetus or newborn affected by placenta praevia
    KA02.1 Fetus or newborn affected by placental oedema or large placenta
    KA02.2 Fetus or newborn affected by placental infarction
    KA02.3 Fetus or newborn affected by placental insufficiency or small placenta
    KA02.4 Fetus or newborn affected by placental transfusion syndromes
    KA02.Y Fetus or newborn affected by other specified complication of placenta
    KA02.Z Fetus or newborn affected by unspecified complication of placenta
  KA03 Fetus or newborn affected by complications of umbilical cord
    KA03.0 Fetus or newborn affected by prolapsed cord
    KA03.1 Fetus or newborn affected by other compression of umbilical cord
    KA03.2 Fetus or newborn affected by abnormalities of umbilical cord length
      KA03.20 Fetus or newborn affected by short umbilical cord
      KA03.21 Fetus or newborn affected by long umbilical cord
      KA03.2Y Other specified fetus or newborn affected by abnormalities of umbilical cord length
      KA03.2Z Fetus or newborn affected by abnormalities of umbilical cord length, unspecified
    KA03.3 Fetus or newborn affected by vasa praevia
    KA03.4 Fetus or newborn affected by traumatic injury of the umbilical cord
